Pathway figure: Lenvatinib inhibition of EMT in ICC cells
Paper: AZGP1 activation by lenvatinib suppresses intrahepatic cholangiocarcinoma epithelial-mesenchymal transition through the TGF-β1/Smad3 pathway. Liming Deng, et al. Cell Death Dis. 2023 Sep;14(9):590. PMC10480466, F7
Possible Homo sapiens genes, matched automatically to the figure's text: AZGP1, SMAD3, CDH1, CDH2

Caption: Lenvatinib enhanced AZGP1 activity through H3K27Ac modification and inhibited the downstream TGF-β1/Smad3 signaling pathway.
